EC 3.4.11.7: glutamyl aminopeptidase

Reaction catalysed:
- Release of N-terminal glutamate (and to a lesser extent aspartate) from a peptide
Other names: aminopeptidase A; angiotensinase A; aspartate aminopeptidase; glutamyl peptidase; membrane aminopeptidase II
Comments:
- Also acts on L-alpha-glutamyl-peptides.
- Calcium-activated and generally membrane-bound.
- Belongs to peptidase family M1.
Class: Hydrolases (EC 3.-.-.-) > Acting on peptide bonds (peptidases) (EC 3.4.-.-) > Aminopeptidases (EC 3.4.11.-)
Cofactors recorded on its proteins: Zn(2+) (8), a divalent metal cation (1)

Swiss-Prot proteins (9 in 9 organisms):
- Bitis rhinoceros (West African gaboon viper) (Vipera rhinoceros): D3UW23
- Bos taurus (Bovine): ENPEP (Q32LQ0)
- Gloydius blomhoffii (Mamushi) (Agkistrodon halys blomhoffi): P0DQU2
- Gloydius brevicauda (Korean slamosa snake) (Agkistrodon halys brevicaudus): A5HUI5
- Homo sapiens (Human): ENPEP (Q07075)
- Lactococcus lactis subsp. cremoris (strain MG1363): pepA (Q48677)
- Mus musculus (Mouse): Enpep (P16406)
- Rattus norvegicus (Rat): Enpep (P50123)
- Sus scrofa (Pig): ENPEP (Q95334)
